Sunitinib Action Pathway (SMP0126868, PW128477)

Organism: Homo sapiens
Category: Drug Action

Description:
Sunitinib is a chemotherapeutic agent and receptor tyrosine kinase inhibitor utilized in the treatment of renal cell carcinoma (RCC) and imatinib-resistant gastrointestinal stromal tumor (GIST). Approved by the US FDA on January 26, 2006, it's administered orally and operates as a multi-targeted small-molecule receptor tyrosine kinase (RTK) inhibitor. Its actions encompass inhibiting key signaling pathways by targeting various RTKs, including platelet-derived growth factor receptors (PDGF-R), vascular endothelial growth factor receptors (VEGF-R), and KIT (CD117) in GIST cases. Sunitinib also affects RET, CSF-1R, and flt3 RTKs. Indicated conditions for sunitinib include advanced RCC, adjuvant treatment post-nephrectomy for high-risk recurrent RCC, and well-differentiated pancreatic neuroendocrine tumors (pNET) with unresectable locally advanced or metastatic disease. Its mechanism entails inhibiting RTKs implicated in cancer progression, tumor growth, and angiogenesis. This inhibition encompasses PDGFRa, PDGFRb, VEGFR1, VEGFR2, VEGFR3, KIT, FLT3, CSF-1R, and RET receptors. The primary metabolite mirrors sunitinib's potency in relevant assays.

Proteins:
Antithrombin-III (SERPINC1, P01008); Coagulation factor X (F10, P00742); Prothrombin (F2, P00734); Fibrinogen alpha chain (FGA, P02671); Fibrinogen beta chain (FGB, P02675); Fibrinogen gamma chain (FGG, P02679)

Compounds and other labels in the diagram:
Calcium; Inhibition; Sunitinib

References:
PMID 29126136, PMID 6688357, PMID 2990550, PMID 14702039, PMID 6298709, PMID 6572945, PMID 8476848, PMID 1902434, PMID 3768336